Candidate Homo sapiens genes, from OCR of the figure and alias matching: CCL4, MMP2, MMP9, CCL5, CCL1, CD80, ARG1

Caption: Immune regulatory and tumor-promoting interactions of immune cell components within the breast tumor microenvironment. (A) Immunosuppressive environment: This panel illustrates the immune regulatory networks that counteract antitumor immunity. Tumor-associated macrophages, particularly CLEVER1+ macrophages, interact with cellular components of the breast TME, leading to the release of immunosuppressive mediators such as TGF-β, PD-L1/PDL2, and chemokines CCL4 and CCL5. These mediators promote the recruitment and activation of regulatory T cells. Antigen presentation by dendritic cells through CD80/CD86-CTL4 and PD-1 pathways results in T-cell exhaustion and diminished IFN-γ production. Reciprocal signaling between immune and stromal cells increases MMPs activity, facilitates ECM remodeling, promotes immune evasion, and contributes to tumor persistence. (B) Tumor-promoting environment: This panel outlines the mechanisms by which M2 macrophages foster tumor progression and metastasis. M2 macrophages secrete tumor-promoting mediators, including chemokine CCL1, MMP2, MMP9, IL-4, and VEGF, thereby supporting cancer stem cell maintenance, promoting angiogenesis, and facilitating ECM degradation and tumor invasion. The interactions among M2 macrophages, pericytes, and stromal components enhance vascularization and nutrient supply. Additionally, N2 TANs support tumor growth, while ARG1 and PD-L1 inhibit NK cell cytotoxicity, resulting in decreased immune-mediated tumor clearance. The bidirectional cross-talk among immune, stromal, and tumor cells establishes reinforcing feedback loops that promote tumor progression. Black arrows indicate activating interactions, yellow arrows denote inhibitory signaling, and bidirectional arrows represent reciprocal regulation. Abbreviations: ARG1: Arginase-1; CCL: C–C motif chemokine ligand; CLEVER1: Common lymphatic endothelial and vascular endothelial receptor-1; CTLA4: Cytotoxic T-lymphocyte-associated protein 4; DC: Dendritic cell; ECM: Extracellular matrix; IFN-γ: Interferon gamma; IL: Interleukin; MMP: Matrix metalloproteinase; NK cell: Natural killer cell; N2 TAN: N2 tumor-associated neutrophil; PD-1: Programmed cell death protein 1; PD-L1/PD-L2: Programmed death-ligand 1/2; TAM: Tumor-associated macrophage; TGFβ: Transforming growth factor beta; TME: Tumor microenvironment; Treg: Regulatory T cell; VEGF: Vascular endothelial growth factor
Paper: Tumor microenvironment and key signaling pathways in breast cancer progression and therapy resistance: A review. Rui Li, et al. Biomol Biomed. 2026 May 5;26(9). PMC13170727, F1
Pathway figure: Immune regulatory and tumor-promoting interactions of immune cell components within the breast tumor microenvironment
